Pathway overview of Salmonella carbon metabolism under Pi starvation
A Proteomic View of Salmonella Typhimurium in Response to Phosphate Limitation. Jiezhang Jiang, et al. Proteomes. 2018 Jun;6(2):19. PMC6027262, Figure 4

A pathway overview of Salmonella carbon metabolism under Pi starvation. ND: not detected. Bacterial enzymes are grouped by individual pathways with color-coded metabolites and arrows denoting the directionality of enzymatic reactions. Protein fold difference of those enzymes upon Pi starvation is color-coded as well.

Possible Homo sapiens genes, matched automatically to the figure's text: RPE, RPIA, LDHA
